Relations of Homo sapiens RPS10P14 in Comparative Toxicogenomics Database, through Pathway Commons

RPS10P14 is affected by chloropicrin [PMID 26352163]; temozolomide [PMID 31758290].